One subsystem of OptFlux repository model iAK692, a genome-scale metabolic model of an organism that the file does not name: 2 reactions.

reaction | equation | compartment | EC | gene rule | PMID
Glycerol transport via diffusion (extracellular to periplasm) | glycerol [cytosol] => glycerol [extra_organism] | several | - | - | -
Boundary reactions, extra_organism, leaves the system: glycerol.

Subsystem: Glycerol exchange